Compound: 2'-Dehydrokanamycin A
KEGG compound C20509
Also called: 2'-Oxokanamycin

Properties
- Formula: C18H34N4O11
- Exact mass: 482.2224
- Mol weight: 482.48

Reactions
- Kanamycin B + 2-Oxoglutarate + Oxygen <=> 2'-Dehydrokanamycin A + Succinate + Ammonia + CO2 (R10312, EC 1.14.11.37)
- Kanamycin A + NADP+ <=> 2'-Dehydrokanamycin A + NADPH + H+ (R10417, EC 1.1.1.355)

Pathways
- Neomycin, kanamycin and gentamicin biosynthesis (map00524)
- Biosynthesis of secondary metabolites (map01110)

Cross-references
- PubChem: 172232258
